Organism: Vibrio cholerae O1 biovar eltor str. N16961
Source: RegPrecise 3
Regulator type: RNA regulatory element
Size: 4 genes in 1 operons
Method: comparative genomics reconstruction; positions are relative to the first gene's start codon

Regulated operons:
- leuA-leuB-leuC-leuD. Element: ATGACAATGCGTTTT... at -185 (score 35.7). Genes: leuA (VC2490): 2-isopropylmalate synthase (EC 2.3.3.13); leuB (VC2491): 3-isopropylmalate dehydrogenase (EC 1.1.1.85); leuC (VC2492): 3-isopropylmalate dehydratase large subunit (EC 4.2.1.33); leuD (VC2493): 3-isopropylmalate dehydratase small subunit (EC 4.2.1.33).

Regulon: Leu_leader regulon
Biological process: Branched-chain amino acid biosynthesis
Regulator family: RF00512
Regulog: Leu_leader - Vibrionales
